# hsa-miR-409-3p

Organism: Homo sapiens
Source: miRTarBase
Content: experimentally tested microRNA to target interactions; genes are those of the organism named

Repressed targets with strong evidence (21):
- ANG (angiogenin): Immunofluorescence, Immunohistochemistry, Luciferase reporter assay, qRT-PCR, Western blot; PMID 22531314
- AKT1 (AKT serine/threonine kinase 1): Luciferase reporter assay, qRT-PCR, Western blot; PMID 26631969
- RECK (reversion inducing cysteine rich protein with kazal motifs): Luciferase reporter assay (site UUUGGUGCCAUUUA-CAACAUUA, UUUGGUGCCAUUUA-GAUCUUAA); PMID 27158382
- RDX (radixin): Luciferase reporter assay, qRT-PCR, Western blot (site UUAAGGGGAGCUCUUCAACAUUA); PMID 22179828
- IGFBP3 (insulin like growth factor binding protein 3): Luciferase reporter assay, Western blotting, qRT-PCR; PMID 33041662
- UGT2B17 (UDP glucuronosyltransferase family 2 member B17): Luciferase reporter assay, qRT-PCR; PMID 26385605
- ELF2 (E74 like ETS transcription factor 2): Luciferase reporter assay, Western blot; PMID 28286730
- STAG2 (STAG2 cohesin complex component): Luciferase reporter assay; PMID 25065597
- IFNG (interferon gamma): Luciferase reporter assay; PMID 23360331
- NLK (nemo like kinase): Luciferase reporter assay; PMID 26084278
- ZEB1 (zinc finger E-box binding homeobox 1): Luciferase reporter assay, qRT-PCR, Western blot; PMID 27079864
- RSU1 (Ras suppressor protein 1): Luciferase reporter assay; PMID 25065597
- MGMT (O-6-methylguanine-DNA methyltransferase): Microarray, qRT-PCR, Western blot; PMID 27057640
- GAB1 (GRB2 associated binding protein 1): Immunohistochemistry, Luciferase reporter assay, qRT-PCR, Western blot; PMID 25991585
- CTNND1 (catenin delta 1): Luciferase reporter assay (site CTGGAATTCTTCTGCAACATTT, CTGGAATTCTTCTG-------T); PMID 26992637
- FGB (fibrinogen beta chain): ELISA, Flow, Luciferase reporter assay (site CUCUUCUGUAUGUGACAACAUUU); PMID 20570858
- FRAT1 (FRAT regulator of Wnt signaling pathway 1): Luciferase reporter assay (site GAGU---CCAGGUU, GAGU---A-AGTATA); PMID 27037061
- PHF10 (PHD finger protein 10): Luciferase reporter assay, qRT-PCR, Western blot (site UUUGGUGCCAUUUACAACAUUA, UUUGGUGCCAUUUAGAUCUUAA); Luciferase reporter assay, qRT-PCR, Western blot; PMID 22388101, 32547084
- ERCC1 (ERCC excision repair 1, endonuclease non-catalytic subunit): Immunoprecipitaion (IP), Luciferase reporter assay, qRT-PCR, Western blotting; PMID 33014113
- LMO4 (LIM domain only 4): Luciferase reporter assay; PMID 33139574
- MET (MET proto-oncogene, receptor tyrosine kinase): Luciferase reporter assay, qRT-PCR, Western blot (site TTCACCCATTAGGTAAACATTC, TTCACCCATTAGGTATTGTAAG); PMID 23820886

Tested and not found to be a functional target (2):
- FGA (fibrinogen alpha chain): ELISA, Flow, Luciferase reporter assay; PMID 20570858
- FGG (fibrinogen gamma chain): ELISA, Flow, Luciferase reporter assay; PMID 20570858

Weak evidence from HITS-CLIP, PMID 19536157 (6):
TRMT13, C1QTNF3, EFR3B, MTMR7, SGCD, VGLL4

Weak evidence from HITS-CLIP, PMID 23313552 (3):
C5orf15 CAMSAP1 RPS24

Weak evidence from HITS-CLIP, PMID 23824327 (3):
HCAR2, KPNA4, SLC26A7

Weak evidence from HITS-CLIP, PMID 24374217 (13):
- CDCP1 (CUB domain containing protein 1)
- CPEB4 (cytoplasmic polyadenylation element binding protein 4)
- CSDE1 (cold shock domain containing E1)
- G6PC2 (glucose-6-phosphatase catalytic subunit 2)
- GCK (glucokinase)
- KDM4C (lysine demethylase 4C)
- MGAT4A (alpha-1,3-mannosyl-glycoprotein 4-beta-N-acetylglucosaminyltransferase A)
- MYO3A (myosin IIIA)
- PPHLN1 (periphilin 1)
- PRPF8 (pre-mRNA processing factor 8)
- RECQL (RecQ like helicase)
- SRP54 (signal recognition particle 54)
- UNC13A (unc-13 homolog A)

Weak evidence from Next Generation Sequencing (NGS), qRT-PCR, PMID 27505319 (1):
RASGRP3

Weak evidence from PAR-CLIP, PMID 20371350 (11):
- CCDC80 (coiled-coil domain containing 80)
- GDNF (glial cell derived neurotrophic factor)
- HSPE1-MOB4 (HSPE1-MOB4 readthrough)
- MOB4 (MOB family member 4, phocein)
- MSH6 (mutS homolog 6)
- MSL2 (MSL complex subunit 2)
- PPP2R2A (protein phosphatase 2 regulatory subunit Balpha)
- SESN3 (sestrin 3)
- TMPO (thymopoietin)
- XKR4 (XK related 4)
- YWHAE (tyrosine 3-monooxygenase/tryptophan 5-monooxygenase activation protein epsilon)

Weak evidence from PAR-CLIP, PMID 21572407 (15):
AASDHPPT, CFAP97D1, DCAF5, DIDO1, GSK3B, HNRNPR, HSPA13, MED10, MTF2, RAB5IF, RNF141, SLAIN2, ZFX, ZNF224, ZNF367

Weak evidence from PAR-CLIP, PMID 22012620 (5):
- FOXN3 (forkhead box N3)
- LVRN (laeverin)
- MALT1 (MALT1 paracaspase)
- CCDC117 (coiled-coil domain containing 117)
- FCHO2 (FCH and mu domain containing endocytic adaptor 2)

Weak evidence from PAR-CLIP, PMID 22100165 (7):
DDX19A GRAMD2B MOB3B PDE7A RNASEL SEC62 ZMAT3

Weak evidence from PAR-CLIP, PMID 23446348 (13):
- ATAD5 (ATPase family AAA domain containing 5)
- CCDC38 (coiled-coil domain containing 38)
- DCTN6 (dynactin subunit 6)
- FLCN (folliculin)
- GUCD1 (guanylyl cyclase domain containing 1)
- MINDY2 (MINDY lysine 48 deubiquitinase 2)
- PDE12 (phosphodiesterase 12)
- PPP3R1 (protein phosphatase 3 regulatory subunit B, alpha)
- PRNP (prion protein (Kanno blood group))
- UBE2D1 (ubiquitin conjugating enzyme E2 D1)
- ZFHX4 (zinc finger homeobox 4)
- ZFP14 (ZFP14 zinc finger protein)
- ZNF207 (zinc finger protein 207)

Weak evidence from PAR-CLIP, PMID 23592263 (10):
- GNAL (G protein subunit alpha L)
- TGFBR2 (transforming growth factor beta receptor 2)
- ATP5MC3 (ATP synthase membrane subunit c locus 3)
- NR2F2 (nuclear receptor subfamily 2 group F member 2)
- ELL2 (elongation factor for RNA polymerase II 2)
- SECISBP2L (SECIS binding protein 2 like)
- TXNRD1 (thioredoxin reductase 1)
- RNF38 (ring finger protein 38)
- TNRC6A (trinucleotide repeat containing adaptor 6A)
- NUFIP2 (nuclear FMR1 interacting protein 2)

Weak evidence from PAR-CLIP, PMID 24398324 (1):
UQCRFS1

Weak evidence from PAR-CLIP, PMID 26701625 (2):
- ATXN3 (ataxin 3)
- ZBTB20 (zinc finger and BTB domain containing 20)

Weak evidence from PAR-CLIP, PMID 27292025 (1):
MPLKIP
